OptFlux repository model iCyj826: Fatty acid biosynthesis
Organism: an organism that the file does not name
38 reactions and 20 genes.
The model file names no subsystems; reactions are grouped by the subsystem or pathway that their identifiers have in BiGG, VMH, KEGG or MetaCyc, so a group may be only a fragment of its pathway.

1. Acetyl-CoA:carbon-dioxide ligase (ADP-forming), EC 6.4.1.2
   ATP + Acetyl-CoA + H2CO3 -> H+ + ADP + Phosphate + Malonyl-CoA  (cytosol)
   Genes: Cyan7822_5591 and Cyan7822_4016 and Cyan7822_2635 and Cyan7822_3259

2. malonyl-ACP:[acyl-carrier-protein] transferase, EC 2.3.1.39
   Malonyl-CoA + ACP -> CoA + Malonyl-acyl-carrierprotein-  (cytosol)
   Genes: Cyan7822_2742

3. Octanoyl-[acyl-carrier protein]:malonyl-[acyl-carrier-protein], EC 2.3.1.41
   H+ + Octanoyl-ACP + Malonyl-acyl-carrierprotein- -> CO2 + 3-oxodecanoyl-acp + ACP  (cytosol)
   Genes: Cyan7822_1075 or Cyan7822_1075

4. (3R)-3-Hydroxydecanoyl-[acyl-carrier-protein]:NADP+ oxidoreductase, EC 1.1.1.100
   H+ + NADPH + 3-oxodecanoyl-acp -> NADP + (R)-3-Hydroxydecanoyl-[acyl-carrier protein]  (cytosol)
   Genes: Cyan7822_4673

5. (3R)-3-Hydroxybutanoyl-[acyl-carrier-protein] hydro-lyase, EC 4.2.1.58
   (R)-3-Hydroxydecanoyl-[acyl-carrier protein] -> H2O + (2E)-Decenoyl-[acp]  (cytosol)
   Genes: Cyan7822_4264

6. Decanoyl-[acyl-carrier protein]:malonyl-CoA, EC 1.3.1.10
   NADH + H+ + (2E)-Decenoyl-[acp] -> NAD + Decanoyl-ACP  (cytosol)
   Genes: Cyan7822_4386

7. Decanoyl-[acyl-carrier protein]:malonyl-[acyl-carrier-protein], EC 2.3.1.41
   H+ + Decanoyl-ACP + Malonyl-acyl-carrierprotein- -> CO2 + 3-oxododecanoyl-acp + ACP  (cytosol)
   Genes: Cyan7822_1075 or Cyan7822_1075

8. (3R)-3-Hydroxydodecanoyl-[acyl-carrier-protein]:NADP+ oxidoreductase, EC 1.1.1.100
   H+ + NADPH + 3-oxododecanoyl-acp -> NADP + D-3-Hydroxydodecanoyl-[acp]  (cytosol)
   Genes: Cyan7822_4673

9. (3R)-3-Hydroxybutanoyl-[acyl-carrier-protein] hydro-lyase, EC 4.2.1.58
   D-3-Hydroxydodecanoyl-[acp] -> H2O + (2E)-Dodecenoyl-[acp]  (cytosol)
   Genes: Cyan7822_4264

10. Dodecanoyl-[acyl-carrier protein]:malonyl-CoA, EC 1.3.1.10
   NADH + H+ + (2E)-Dodecenoyl-[acp] -> NAD + Dodecanoyl-ACP  (cytosol)
   Genes: Cyan7822_4386

11. dodecanoyl-[acyl-carrier-protein]:malonyl-[acyl-carrier-protein], EC 2.3.1.41
   H+ + Dodecanoyl-ACP + Malonyl-acyl-carrierprotein- -> CO2 + 3-oxotetradecanoyl-acp + ACP  (cytosol)
   Genes: Cyan7822_1075 or Cyan7822_1075

12. (3R)-3-Hydroxytetradecanoyl-[acyl-carrier-protein]:NADP+, EC 1.1.1.100
   H+ + NADPH + 3-oxotetradecanoyl-acp -> NADP + HMA  (cytosol)
   Genes: Cyan7822_4673

13. (3R)-3-Hydroxypalmitoyl-[acyl-carrier-protein] hydro-lyase, EC 4.2.1.61
   HMA -> H2O + (2E)-Tetradecenoyl-[acp]  (cytosol)
   Genes: Cyan7822_4264

14. Tetradecanoyl-[acyl-carrier protein]:malonyl-CoA, EC 1.3.1.9
   NADH + H+ + (2E)-Tetradecenoyl-[acp] -> NAD + Myristoyl-ACP  (cytosol)
   Genes: Cyan7822_4386

15. Tetradecanoyl-[acyl-carrier protein]:malonyl-[acyl-carrier-protein], EC 2.3.1.41
   H+ + Myristoyl-ACP + Malonyl-acyl-carrierprotein- -> CO2 + 3-oxohexadecanoyl-acp + ACP  (cytosol)
   Genes: Cyan7822_1075 or Cyan7822_1075

16. (3R)-3-Hydroxypalmitoyl-[acyl-carrier-protein]:NADP+ oxidoreductase, EC 1.1.1.100
   H+ + NADPH + 3-oxohexadecanoyl-acp -> NADP + R-3-hydroxypalmitoyl-acyl-carrierprotein-  (cytosol)
   Genes: Cyan7822_4673

17. (3R)-3-Hydroxypalmitoyl-[acyl-carrier-protein] hydro-lyase, EC 4.2.1.58
   R-3-hydroxypalmitoyl-acyl-carrierprotein- -> H2O + (2E)-Hexadecenoyl-[acp]  (cytosol)
   Genes: Cyan7822_4264

18. Hexadecanoyl-[acyl-carrier protein]:malonyl-CoA, EC 1.3.1.10
   NADH + H+ + (2E)-Hexadecenoyl-[acp] -> NAD + hexadecanoyl-acp  (cytosol)
   Genes: Cyan7822_4386

19. 3oxoacyl-acp synthase (c18:0), EC 2.3.1.41
   hexadecanoyl-acp + Malonyl-acyl-carrierprotein- -> CO2 + ACP + 3-Oxostearoyl-[acp]  (cytosol)
   Genes: Cyan7822_1075

20. acetyl-CoA:[acyl-carrier-protein] S-acetyltransferase, EC 2.3.1.38
   Acetyl-CoA + ACP -> CoA + Acetyl-ACP  (cytosol)
   Genes: Cyan7822_2741

21. Acyl-[acyl-carrier-protein]:malonyl-[acyl-carrier-protein], EC 2.3.1.41
   H+ + Malonyl-acyl-carrierprotein- + Acetyl-ACP -> CO2 + Acetoacetyl-ACP + ACP  (cytosol)
   Genes: Cyan7822_1075

22. (3R)-3-Hydroxybutanoyl-[acyl-carrier protein]:NADP+ oxidoreductase, EC 1.1.1.100
   H+ + NADPH + Acetoacetyl-ACP -> NADP + (R)-3-Hydroxybutanoyl-[acyl-carrier protein]  (cytosol)
   Genes: Cyan7822_4673

23. (3R)-3-Hydroxybutanoyl-[acyl-carrier-protein] hydro-lyase, EC 4.2.1.58
   (R)-3-Hydroxybutanoyl-[acyl-carrier protein] -> H2O + But-2-enoyl-[acyl-carrier protein]  (cytosol)
   Genes: Cyan7822_4264

24. Butyryl-[acyl-carrier protein]:malonyl-CoA, EC 1.3.1.10
   H+ + NADPH + But-2-enoyl-[acyl-carrier protein] -> NADP + Butyryl-ACP  (cytosol)
   Genes: Cyan7822_4386

25. butyryl-[acyl-carrier protein]:malonyl-[acyl-carrier-protein], EC 2.3.1.41
   H+ + Malonyl-acyl-carrierprotein- + Butyryl-ACP -> CO2 + 3-Oxohexanoyl-[acp] + ACP  (cytosol)
   Genes: Cyan7822_1075 or Cyan7822_1075

26. (3R)-3-Hydroxyhexanoyl-[acyl-carrier-protein]:NADP+ oxidoreductase, EC 1.1.1.100
   H+ + NADPH + 3-Oxohexanoyl-[acp] -> NADP + D-3-Hydroxyhexanoyl-[acp]  (cytosol)
   Genes: Cyan7822_4673

27. (3R)-3-Hydroxybutanoyl-[acyl-carrier-protein] hydro-lyase, EC 4.2.1.58
   D-3-Hydroxyhexanoyl-[acp] -> H2O + (2E)-Hexenoyl-[acp]  (cytosol)
   Genes: Cyan7822_4264

28. Hexanoyl-[acyl-carrier protein]:malonyl-CoA, EC 1.3.1.10
   NADH + H+ + (2E)-Hexenoyl-[acp] -> NAD + Hexanoyl-ACP  (cytosol)
   Genes: Cyan7822_4386

29. hexanoyl-[acyl-carrier protein]:malonyl-[acyl-carrier-protein], EC 2.3.1.41
   H+ + Hexanoyl-ACP + Malonyl-acyl-carrierprotein- -> CO2 + 3-oxooctanoyl-acp + ACP  (cytosol)
   Genes: Cyan7822_1075 or Cyan7822_1075

30. (3R)-3-Hydroxyoctanoyl-[acyl-carrier-protein]:NADP+ oxidoreductase, EC 1.1.1.100
   H+ + NADPH + 3-oxooctanoyl-acp -> NADP + (R)-3-Hydroxyoctanoyl-[acyl-carrier protein]  (cytosol)
   Genes: Cyan7822_4673

31. (3R)-3-Hydroxybutanoyl-[acyl-carrier-protein] hydro-lyase, EC 4.2.1.58
   (R)-3-Hydroxyoctanoyl-[acyl-carrier protein] -> H2O + (2E)-Octenoyl-[acp]  (cytosol)
   Genes: Cyan7822_4264

32. Octanoyl-[acyl-carrier protein]:malonyl-CoA, EC 1.3.1.10
   NADH + H+ + (2E)-Octenoyl-[acp] -> NAD + Octanoyl-ACP  (cytosol)
   Genes: Cyan7822_4386

33. 3oxoacyl-acp reductase (c18:0), EC 1.1.1.100
   H+ + NADPH + 3-Oxostearoyl-[acp] -> NADP + 3-Hydroxystearoyl-[acp]  (cytosol)
   Genes: Cyan7822_4673

34. 3hydroxyacyl-acp dehydratase (c18:0), EC 4.2.1.61
   3-Hydroxystearoyl-[acp] -> H2O + (2E)-Octadecenoyl-[acp]  (cytosol)
   Genes: Cyan7822_4264

35. rxn07579, EC 1.3.1.10
   NADH + H+ + (2E)-Octadecenoyl-[acp] -> NAD + Stearoyl-[acyl-carrier protein]  (cytosol)
   Genes: Cyan7822_4386

36. Tetradecanoyl-[acyl-carrier protein]:malonyl-CoA, EC 1.3.1.10
   H+ + NADPH + (2E)-Tetradecenoyl-[acp] -> NADP + Myristoyl-ACP  (cytosol)
   Genes: Cyan7822_4386

37. beta-ketoacyl-ACP synthase (2), EC 2.3.1.41
   H+ + Acetyl-CoA + Malonyl-acyl-carrierprotein- -> CO2 + CoA + Acetoacetyl-ACP  (cytosol)
   Genes: Cyan7822_2741

38. Palmitate:CoA ligase (AMP-forming), EC 6.2.1.3
   H+ + ATP + CoA + Palmitate -> PPi + AMP + Palmitoyl-CoA  (cytosol)
   Genes: Cyan7822_0163 or Cyan7822_4842 or Cyan7822_5813 or Cyan7822_5861 or Cyan7822_5887 or Cyan7822_5889 or Cyan7822_5976 or Cyan7822_5977 or Cyan7822_5978 or Cyan7822_5886